Participants:
- cholate (outside): CHEBI:29747; formula C24H39O5, charge -1; SMILES C[C@H](CCC(=O)[O-])[C@H]1CC[C@H]2[C@@H]3[C@H](O)C[C@@H]4C[C@H](O)CC[C@]4(C)[C@H]3C[C@H](O)[C@]12C
- 2 x Na(+) [sodium(1+)] (outside): CHEBI:29101; formula Na, charge 1; SMILES [Na+]
- cholate (inside): CHEBI:29747; formula C24H39O5, charge -1; SMILES C[C@H](CCC(=O)[O-])[C@H]1CC[C@H]2[C@@H]3[C@H](O)C[C@@H]4C[C@H](O)CC[C@]4(C)[C@H]3C[C@H](O)[C@]12C
- 2 x Na(+) [sodium(1+)] (inside): CHEBI:29101; formula Na, charge 1; SMILES [Na+]
Reaction SMILES (left to right): [H][C@@]12C[C@H](O)CC[C@]1(C)[C@@]1([H])C[C@H](O)[C@@]3(C)[C@@]([H])(CC[C@]3([H])[C@H](C)CCC(=O)[O-])[C@]1([H])[C@H](O)C2.[Na+].[Na+]>>[H][C@@]12C[C@H](O)CC[C@]1(C)[C@@]1([H])C[C@H](O)[C@@]3(C)[C@@]([H])(CC[C@]3([H])[C@H](C)CCC(=O)[O-])[C@]1([H])[C@H](O)C2.[Na+].[Na+]
Status: approved, transport across a membrane, chemically balanced.

Enzymes curated in Swiss-Prot (8 proteins, 5 organisms):
- Homo sapiens (Human): SLC10A2, Ileal sodium/bile acid cotransporter (Q12908; experimental; PMID:9458785, PMID:9856990); SLC10A1, Hepatic sodium/bile acid cotransporter (Q14973; experimental; PMID:14660639)
- Oryctolagus cuniculus (Rabbit): SLC10A2, Ileal sodium/bile acid cotransporter (Q28727; experimental; PMID:10484607)
- Cricetulus griseus (Chinese hamster) (Cricetulus barabensis griseus): SLC10A2, Ileal sodium/bile acid cotransporter (Q60414; by similarity)
- Mus musculus (Mouse): Slc10a1, Hepatic sodium/bile acid cotransporter (O08705; by similarity); Slc10a2, Ileal sodium/bile acid cotransporter (P70172; by similarity)
- Rattus norvegicus (Rat): Slc10a1, Hepatic sodium/bile acid cotransporter (P26435; by similarity); Slc10a2, Ileal sodium/bile acid cotransporter (Q62633; by similarity)

Literature: PMID:9458785, PMID:14660639

These participants make up RHEA:71911: cholate(out) + 2 Na(+)(out) = cholate(in) + 2 Na(+)(in)
